EC 3.2.1.4: cellulase (BRENDA) (part 9 of 49)
Reaction: endohydrolysis of (1->4)-beta-D-glucosidic linkages in cellulose, lichenin and cereal beta-D-glucans

Substrates and products (continued):
- carboxymethyl cellulose + H2O -> ? (68% of the activity with barley beta-glucan); Orpinomyces joyonii [Ye 2001]
- carboxymethyl cellulose + H2O -> ? (AZO-carboxymethyl cellulose); Streptomyces sp. G12 [Cecchini 2018]
- carboxymethyl cellulose + H2O -> ? (Cel9A is a nonprocessive enzyme with endo-cellulase activities); Cytophaga hutchinsonii [Louime 2007]
- carboxymethyl cellulose + H2O -> ? (activity of truncated enzyme form); Ruminococcus albus, Ruminococcus albus F-40 [Ohara 2000]
- carboxymethyl cellulose + H2O -> ? (best substrate); Rhodococcus sp., Gloeophyllum trabeum, Thermothelomyces thermophilus [Zeng 2018, Berto 2019]
- carboxymethyl cellulose + H2O -> ? (best substrate of isoform cellulase III, no substrate of cellulase II); Thermoascus aurantiacus [Shepherd 1981]
- carboxymethyl cellulose + H2O -> ? (best substrate tested); Thermochaetoides thermophila, Thermochaetoides thermophila CT2 [Li 2003b]
- carboxymethyl cellulose + H2O -> ? (bifunctional endoglucanase/xylanase enzyme); Thermochaetoides thermophila [Hua 2018]
- carboxymethyl cellulose + H2O -> ? (endo-beta-1,4-glucanase EG27 shows high preference for); Ampullaria crossean [Li 2005]
- carboxymethyl cellulose + H2O -> ? (endo-beta-1,4-glucanase EG45 shows high preference for); Ampullaria crossean [Li 2005]
- carboxymethyl cellulose + H2O -> ? (endoglucanase 35); Fomitopsis palustris [Yoon 2007]
- carboxymethyl cellulose + H2O -> ? (endoglucanase 47); Fomitopsis palustris [Yoon 2007]
- carboxymethyl cellulose + H2O -> ? (endoglucanase EG25); Chrysosporium lucknowense [Bukhtojarov 2004a]
- carboxymethyl cellulose + H2O -> ? (endoglucanase EG28); Chrysosporium lucknowense [Bukhtojarov 2004a]
- carboxymethyl cellulose + H2O -> ? (endoglucanase EG44); Chrysosporium lucknowense [Bukhtojarov 2004a]
- carboxymethyl cellulose + H2O -> ? (endoglucanase EG47); Chrysosporium lucknowense [Bukhtojarov 2004b]
- carboxymethyl cellulose + H2O -> ? (endoglucanase EG51); Chrysosporium lucknowense [Bukhtojarov 2004b]
- carboxymethyl cellulose + H2O -> ? (endoglucanase EG60); Chrysosporium lucknowense [Bukhtojarov 2004b]
- carboxymethyl cellulose + H2O -> ? (endoglucanase with exohydrolytic activity); Xylella fastidiosa [Wulff 2006]
- carboxymethyl cellulose + H2O -> ? (fusion enzyme (EG-M-Xyn) of endoglucanase (cellulase) from Teleogryllus emma and xylanase from Thermomyces lanuginosus); Teleogryllus emma [Chen 2018b]
- carboxymethyl cellulose + H2O -> ? (high activity); Fomitopsis palustris, Fomitopsis palustris FFPRI 0507 [Cha 2018]
- carboxymethyl cellulose + H2O -> ? (medium and low viscosity); Mycothermus thermophilus [Meleiro 2017]
- carboxymethyl cellulose + H2O -> ? (moderate activity); uncultured bacterium [Zhao 2018]
- carboxymethyl cellulose + H2O -> ? (processive endoglucanase activity); Cellulomonas flavigena, Cellulomonas flavigena 531 [Mejia-Castillo 2008]
- carboxymethyl cellulose + H2O -> ? (product: 22% saccharification within 36 h, preparation containing cellulase and xylanase); Thermoascus aurantiacus, Thermoascus aurantiacus RCKK [Jain 2015a]
- carboxymethyl cellulose + H2O -> ? (product: no glucose, cellobiose and short chain celloolifgosaccharides are formed); Mucor circinelloides, Mucor circinelloides NRRL 26519 [Saha 2004]
- carboxymethyl cellulose + H2O -> ? (product: production of a mixture of cellobiose, cellotriose, cellotetraose and cellopentaose); Alicyclobacillus vulcanalis [Boyce 2015]
- carboxymethyl cellulose + H2O -> ? (product: products are mainly cello-oligosaccharides along with small amounts of glucose and cellobiose); bacterium enrichment culture [Wang 2015]
- carboxymethyl cellulose + H2O -> ? (product: short glucose oligomers, cellobiose and a very small amount of glucose); Cherax destructor, Cherax destructor Clark 1936 [Allardyce 2008]
- carboxymethyl cellulose + H2O -> ? (release of reducing sugar, degradation); Sclerotinia sclerotiorum, Sclerotinia sclerotiorum 1980 [Chahed 2014]
- carboxymethyl cellulose + H2O -> ? (soluble, lower activity); uncultured archaeon [Suleiman 2019]
- carboxymethyl cellulose + H2O -> cellobiose + ?; Lysobacter sp., Lysobacter sp. IB-9374 [Ogura 2006]
- carboxymethyl cellulose + H2O -> cellobiose + cellooligosaccharides; Acetivibrio thermocellus [Nath 2019]
- carboxymethyl cellulose + H2O -> cellobiose + cellotriose (substrate concentration 1%, low activity); uncultured bacterium [Jensen 2018]
- carboxymethyl cellulose + H2O -> cellobiose + cellotriose + ?; Saccharolobus solfataricus, Saccharolobus solfataricus DSM 1617 [Huang 2005b]
- carboxymethyl cellulose + H2O -> cellobiose + cellotriose + ? (product: products are 18% cellotriose, 72% cellobiose and 10% glucose); Aspergillus niger [Rawat 2015]
- carboxymethyl cellulose + H2O -> cellotriose + cellobiose + D-glucose (enzyme hydrolyzes internal beta-1,4 glycosidic bonds within lichenan as well as carboxymethyl cellulose to release oligosaccharides and glucose; product: major products); Euphausia pacifica [Tsuji 2012]
- carboxymethyl cellulose + H2O -> D-glucose + ?; Cellulomonas biazotea, Cellulomonas biazotea NIAB 442, Gymnascella citrina, Teleogryllus emma, Fusarium oxysporum, uncultured bacterium, Phanerodontia chrysosporium, Postia placenta, Humicola insolens, Humicola insolens YH-8 [Rajoka 2004, Jabbar 2008, Kim 2008b, Olajuyigbe 2016, Zhou 2016, Shrestha 2015, Hayashida 1980]
- carboxymethyl cellulose + H2O -> D-glucose + ? (high activity); Fervidobacterium nodosum, Fervidobacterium nodosum ATCC 35602, Fervidobacterium nodosum DSM 5306 [Mohammad 2019]
- carboxymethyl cellulose + H2O -> D-glucose + cellobiose + cellooligosaccharide; Cherax destructor, Cherax destructor Clark 1936 [Allardyce 2008]
- carboxymethyl cellulose + H2O -> glucose + cellobiose + short oligomers; Gecarcoidea natalis, Gecarcoidea natalis Pocock 1888 [Allardyce 2008]
- carboxymethyl-cellulose + H2O -> ?; Bacillus subtilis, Bacillus subtilis I15, Saccharolobus solfataricus [Yang 2010, Girfoglio 2012]
- carboxymethylcellulose + H2O -> ?; Caldicellulosiruptor saccharolyticus, Aspergillus fumigatus, Streptomyces lividans, Streptomyces lividans 1326, Trichoderma viride, Trichoderma koningii, Aspergillus aculeatus, Acetivibrio thermocellus, Fibrobacter succinogenes, Fibrobacter succinogenes S85, Bacillus subtilis, Bacillus sp. (in: Bacteria), Ruminococcus albus, Dickeya chrysanthemi, Cellulomonas fimi, Acetivibrio cellulolyticus, Bacillus sp. (in: Bacteria) No. 1139, Bacillus sp. (in: Bacteria) N-4, Ruminococcus albus F40, Streptomyces reticuli, Ruminiclostridium cellobioparum, Ruminiclostridium josui, Trichoderma reesei, Trichoderma reesei QM6a, Pseudomonas fluorescens, Thermobifida fusca, Rasamsonia emersonii, Rasamsonia emersonii CBS 814.70, Phaseolus vulgaris, Aspergillus niger, Robillarda sp., Robillarda sp. Y-20, Thermoascus aurantiacus, Talaromyces funiculosus, Aspergillus candidus, Dolabella auricularia, Thermothelomyces heterothallicus, Thermothelomyces heterothallicus D-14, Aspergillus terreus, Aspergillus terreus GN1, Thermochaetoides thermophila, Sporocytophaga myxococcoides, Lenzites trabea, Fusarium verticillioides, Prevotella ruminicola, Bacillus cellulyticus K-12, Neocallimastix frontalis, Niallia circulans, Niallia circulans F-2, Populus x canadensis, Cellulomonas sp., Catharanthus roseus, Aspergillus niger IFO31125, Aquifex aeolicus, Niallia circulans KSM-N257, Rhizopus arrhizus, Thermochaetoides thermophila CT2, Volvariella volvacea, Psacothea hilaris, Ruminiclostridium cellulolyticum, Acetivibrio thermocellus CelJ, Bacillus sp. (in: Bacteria) HR68, Bacillus sp. (in: Bacteria) CH43, Cellulomonas biazotea, Cellulomonas biazotea NIAB 442, Clostridium cellulovorans, Bacillus amyloliquefaciens, Bacillus amyloliquefaciens DL-3, Syncephalastrum racemosum, Syncephalastrum racemosum BCC18080, Aspergillus oryzae, Aspergillus oryzae cmc-1, Bacillus subtilis BME-15, Melanocarpus albomyces, Bacillus sp. (in: Bacteria) CTP-09, Bispora sp. MEY-1, Brevibacillus sp., Brevibacillus sp. JXL, Bacillus subtilis AS3, Thermothelomyces thermophilus, Thermothelomyces thermophilus ATCC 424674, Thermothelomyces heterothallicus CBS 202.75, Thermothelomyces heterothallicus CBS 663.74, Neurospora crassa, Aspergillus sp., Penicillium sp., Exophiala sp., Cladosporium sp., Alternaria sp., Aureobasidium sp., Chloridium sp., Trichoderma sp., Phoma sp., Bipolaris sp., Microdochium sp., Nigrospora sp., Arthrinium sp., Cephalosporium sp., Sporothrix sp., Minimidochium sp. TMS-2011, Thermothelomyces thermophilus D-14, Lysobacter enzymogenes, Lysobacter enzymogenes 521, Photobacterium panuliri, Photobacterium panuliri DSM 27646, Trichoderma atroviride, Aspergillus terreus NIH 2624, Acetivibrio thermocellus 132, Trichoderma asperellum, Trichoderma asperellum PQ34, Escherichia coli, Xanthomonas campestris pv. campestris, Xanthomonas campestris pv. campestris DSM 3586, Penicillium crustosum, Penicillium crustosum 601, Dictyoglomus turgidum, Sclerotinia sclerotiorum, Paenibacillus sp. Y2, Paenibacillus sp. M33, Paenibacillus sp. X4, Stachybotrys chartarum, Alicyclobacillus acidocaldarius, Bellamya chinensis laeta, Bellamya chinensis laeta UM-2014, Citrobacter farmeri, Nilaparvata lugens, Talaromyces verruculosus, Ampullaria crossean, Phanerodontia chrysosporium, uncultured microorganism, uncultured bacterium [Patchett 1989, Stewart 1988, Kluepfel 1986, Voragen 1988, Wood 1988a, Murao 1988, Mori 1992, Forano 1994, Robson 1989, Wachinger 1989, Shima 1989, Fujino 1989, Schuelein 1988, Sprey 1992, Yamane 1988, Wilson 1988, Coughlan 1988b, Ng 1988, Durbin 1988, Okada 1988, Wood 1988b, Wood 1988c, Yoshigi 1988, Feldman 1988, Sahasrabudhe 1987]
- carboxymethylcellulose + H2O -> ?; further papers [Park 1986, Okada 1985, Fukumori 1985, Ortega 1985, Anzai 1984, MacKenzie 1982, Sen 1982, Garg 1982, Goksoyr 1980, Herr 1978, Wood 1978, Hurst 1977, Okada 1976, Matsumoto 1974, Yamane 1970, Maglione 1992, Lee 1999, Watanabe 1992, Wood 1995, Kim 1995, Ohmiya 1995, Malburg 1997, Fueloep 1996, Sanwal 1999, Akiba 1995]
- carboxymethylcellulose + H2O -> ?; further papers [Romaniec 1992, Kim 2000, Hakamada 2002, Murashima 2002, Li 2003a, Ding 2001, Sugimura 2003, Gaudin 2000, Belaich 2002, Arai 2003, Mawadza 2000, Andre 2003, Rajoka 2004, Arai 2006, Lee 2008, Kitago 2007, Wonganu 2008, Javed 2008, Lin 2009, Szijarto 2008, Saleem 2008, Luo 2010, Liang 2009, Deka 2011, Saul 1990]

References:
[Patchett 1989] Patchett, M.L.; Neal, T.L.; Schofield, L.R.; Strange, R.C.; Daniel, R.M.; Morgan, H.W. Heat treatment purification of thermostable cellulase and hemicellulase enzymes expressed in E. coli (1989), Enzyme Microb. Technol., 11, 113-115.
[Stewart 1988] Stewart, J.C.; Heptinstall, J. Cellulase and hemicellulase from Aspergillus fumigatus Fresenius (1988), Methods Enzymol., 160, 264-274.
[Kluepfel 1986] Kluepfel, D.; Shareck, F.; Mondou, F.; Morosoli, R. Characterization of cellulase and xylanase activities of Streptomyces lividans (1986), Appl. Microbiol. Biotechnol., 24, 230-234.
[Voragen 1988] Voragen, A.G.J.; Beldman, G.; Rombouts, F.M. Cellulases of a mutant strain of Trichoderma viride QM 9414 (1988), Methods Enzymol., 160, 243-251.
[Wood 1988a] Wood, T.M. Cellulase of Trichoderma koningii (1988), Methods Enzymol., 160, 221-233.
[Murao 1988] Murao, S.; Sakamoto, R.; Arai, M. Cellulases of Aspergillus aculeatus (1988), Methods Enzymol., 160, 274-299.
[Mori 1992] Mori, Y. Purification and characterization of an endoglucanase from the cellulosomes (multicomponent cellulase complexes) of Clostridium thermocellum (1992), Biosci. Biotechnol. Biochem., 56, 1198-1203.
[Forano 1994] Forano, E.; Broussolle, V.; Gaudet, G.; Bryant, J.A. Molecular cloning, expression, and characterization of a new endoglucanase gene from Fibrobacter succinogenes S85 (1994), Curr. Microbiol., 28, 7-14.
[Robson 1989] Robson, L.M.; Chambliss, G.H. Cellulases of bacterial origin (1989), Enzyme Microb. Technol., 11, 626-644.
[Wachinger 1989] Wachinger, G.; Bronnenmeier, K.; Staudenbauer, W.L.; Schrempf, H. Identification of mycelium-associated cellulase from Streptomyces reticuli (1989), Appl. Environ. Microbiol., 55, 2653-2657.
[Shima 1989] Shima, S.; Kato, J.; Igarashi, Y.; Kodama, T. Cloning and expression of a Clostridium cellobioparum cellulase gene and its excretion from Escherichia coli JM 109 (1989), J. Ferment. Bioeng., 68, 75-78.
[Fujino 1989] Fujino, T.; Sukhumavasi, J.; Sasaki, T.; Ohmiya, K.; Shimizu, S. Purification and properties of an endo-1,4-beta-glucanase from Clostridium josui (1989), J. Bacteriol., 171, 4076-4079.
[Schuelein 1988] Schuelein, M. Cellulases of Trichoderma reesei (1988), Methods Enzymol., 160, 234-242.
[Sprey 1992] Sprey, B.; Uelker, A. Isolation and properties of a low molecular mass endoglucanase from Trichoderma reesei (1992), FEMS Microbiol. Lett., 92, 253-258.
[Yamane 1988] Yamane, K.; Suzuki, H. Cellulases of Pseudomonas fluorescens var. cellulosa (1988), Methods Enzymol., 160, 200-210.
[Wilson 1988] Wilson, D.B. Cellulases of Thermomonospora fusca (1988), Methods Enzymol., 160, 314-323.
[Coughlan 1988b] Coughlan, M.P.; Moloney, A.P. Isolation of 1,4-beta-D-glucan 4-glucanohydrolase of Talaromyces emersonii (1988), Methods Enzymol., 160, 363-368.
[Ng 1988] Ng, T.K.; Zeikus, J.G. Endoglucanase from Clostridium thermocellum (1988), Methods Enzymol., 160, 351-355.
[Durbin 1988] Durbin, M.L.; Lewis, L.N. Cellulases in Phaseolus vulgaris (1988), Methods Enzymol., 160, 342-351.
[Okada 1988] Okada, G. Cellulase of Aspergillus niger (1988), Methods Enzymol., 160, 259-264.
[Wood 1988b] Wood, T.M.; Bhat, K.M. Methods for measuring cellulase activities (1988), Methods Enzymol., 160, 87-112.
[Wood 1988c] Wood, T.M. Cellulase of Ruminococcus albus (1988), Methods Enzymol., 160, 216-221.
[Yoshigi 1988] Yoshigi, N.; Taniguchi, H.; Sasaki, T. Purification and properties of a new endo-cellulase from Robillarda sp. Y-20 (1988), Agric. Biol. Chem., 52, 1389-1396.
[Feldman 1988] Feldman, K.A.; Lovett, J.S.; Tsao, G.T. Isolation of the cellulase enzymes from the thermophilic fungus Thermoascus aurantiacus and regulation of enzyme production (1988), Enzyme Microb. Technol., 10, 262-272.
[Sahasrabudhe 1987] Sahasrabudhe, N.A.; Lachke, A.H.; Ranjekar, P.K. Characterization of the purified multifunctional cellulase component of Penicillium funiculosum (1987), Biotechnol. Lett., 9, 881-886.
[Park 1986] Park, S.H.; Pack, M.Y. Cloning and expression of a Bacillus cellulase gene in Escherichia coli (1986), Enzyme Microb. Technol., 8, 725-728.
[Okada 1985] Okada, G. Purification and properties of a cellulase from Aspergillus niger (1985), Agric. Biol. Chem., 49, 1257-1265.
[Fukumori 1985] Fukumori, F.; Kudo, T.; Horikoshi, K. Purification and properties of a cellulase from alkalophilic Bacillus sp. No. 1139 (1985), J. Gen. Microbiol., 131, 3339-3345.
[Ortega 1985] Ortega, J. Some characteristics of the cellulase of Aspergillus candidus (1985), Biotechnol. Lett., 7, 109-112.
[Anzai 1984] Anzai, H.; Nisizawa, K.; Matsuda, K. Purification and characterization of a cellulase from Dolabella auricularia (1984), J. Biochem., 96, 1381-1390.
[MacKenzie 1982] MacKenzie, C.R.; Bilous, D. Location and kinetic properties of the cellulase system of Acetivibrio cellulolyticus (1982), Can. J. Microbiol., 28, 1158-1164.
[Sen 1982] Sen, S.; Abraham, T.K.; Chakrabarty, S.L. Characteristics of the cellulase produced by Myceliophthora thermophila D-14 (1982), Can. J. Microbiol., 28, 271-277.
[Garg 1982] Garg, S.K.; Neelakantan, S. Studies on the properties of cellulase enzyme from Aspergillus terreus GN1 (1982), Biotechnol. Bioeng., 24, 737-742.
[Goksoyr 1980] Goksoyr, J.; Eriksen, J. Cellulases (1980), Econ. Microbiol., 5, 283-330.
[Herr 1978] Herr, D.; Baumer, F.; Dellweg, H. Purification and properties of an extracellular endo-1,4-beta-glucanase from Lenzites trabea (1978), Arch. Microbiol., 117, 287-292.
[Wood 1978] Wood, T.M.; McCrae, S.I. The cellulase of Trichoderma koningii. Purification and properties of some endoglucanase components with special reference to their action on cellulose when acting alone and in synergism with the cellobiohydrolase (1978), Biochem. J., 171, 61-72.
[Hurst 1977] Hurst, P.L.; Nielsen, J.; Sullivan, P.A.; Shepherd, M.G. Purification and properties of a cellulase from Aspergillus niger (1977), Biochem. J., 165, 33-41.
[Okada 1976] Okada, G. Enzymatic studies on a cellulase system of Trichoderma viride. IV. Purification and properties of a less-random type cellulase (1976), J. Biochem., 80, 913-922.
[Matsumoto 1974] Matsumoto, K.; Endo, Y.; Tamiya, N.; Kano, M.; Miyauchi, K.; Abe, J. Studies on cellulase produced by the phytopathogens. Purification and enzymatic properties of cellulase of Fusarium moniliforme (1974), J. Biochem., 76, 563-572.
[Yamane 1970] Yamane, K.; Suzuki, H.; Nisizawa, K. Purification and properties of extracellular and cell-bound cellulase components of Pseudomonas fluorescens var. cellulosa (1970), J. Biochem., 67, 19-35.
[Maglione 1992] Maglione, G.; Matsushita, O.; Russell, J.B.; Wilson, D.B. Properties of a genetically reconstructed Prevotella ruminicola endoglucanase (1992), Appl. Environ. Microbiol., 58, 3593-3597.
[Lee 1999] Lee, T.K.; Kim, C.H. Molecular cloning and expression of an endo-beta-1,4-D-glucanase I (avicelase I) gene from Bacillus cellulolyticus K-12 and characterization of the recombinant enzyme (1999), Appl. Biochem. Biotechnol., 80, 121-125.
[Watanabe 1992] Watanabe, Y.; Moriyama, R.; Matsuda, T.; Shimizu, S.; Ohmiya, K. Purification and properties of the endo-1,4-beta-glucanase III from Ruminococcus albus (1992), J. Ferment. Bioeng., 73, 54-57.
[Wood 1995] Wood, T.M.; Wilson, C.A.; McCrae, S.I. The cellulase system of the anaerobic rumen fungus Neocallimastix frontalis: studies on the properties of fractions rich in endo-(1->4)-beta-D-glucanase activity (1995), Appl. Microbiol. Biotechnol., 44, 177-184.
[Kim 1995] Kim, C.H. Characterization and substrate specificity of an endo-beta-1,4-D-glucanase I (avicelase I) from an extracellular multienzyme complex of Bacillus circulans (1995), Appl. Environ. Microbiol., 61, 959-965.
[Ohmiya 1995] Ohmiya, Y.; Takeda, T.; Nakamura, S.; Sakai, F.; Hayashi, T. Purification and properties of a wall-bound endo-1,4-beta-glucanase from suspension-cultured poplar cells (1995), Plant Cell Physiol., 36, 607-614.
[Malburg 1997] Malburg, S.R.C.; Malburg, L.M.; Liu, T.; Iyo, A.H.; Forsberg, C.W. Catalytic properties of the cellulose-binding endoglucanase F from Fibrobacter succinogenes S85 (1997), Appl. Environ. Microbiol., 63, 2449-2453.
[Fueloep 1996] Fueloep, L.; Tran, S.L.P.; Pragai, Z.; Felfoeldi, F.; Ponyi, T. Cloning and expression of a beta-1,4-endoglucanase gene from Cellulomonas sp. CelB7 in Escherichia coli. Purification and characterization of the recombinant enzyme (1996), FEMS Microbiol. Lett., 145, 355-360.
[Sanwal 1999] Sanwal, S.G.G. Purification and characterization of a cellulase from Catharanthus roseus stems (1999), Phytochemistry, 52, 7-13.
[Akiba 1995] Akiba, S.; Kimura, Y.; Yamamoto, K.; Kumagai, H. Purification and characterization of a protease-resistant cellulase from Aspergillus niger (1995), J. Ferment. Bioeng., 79, 125-130.
[Romaniec 1992] Romaniec, M.P.M.; Fauth, U.; Kobayashi, T.; Huskisson, N.S.; Barker, P.J.; Demain, A.L. Purification and characterization of a new endoglucanase from Clostridium thermocellum (1992), Biochem. J., 283, 69-73.
[Kim 2000] Kim, J.O.; Park, S.R.; Lim, W.J.; Ryu, S.K.; Kim, M.K.; An, C.L.; Cho, S.J.; Park, Y.W.; Kim, J.H.; Yun, H.D. Cloning and characterization of thermostable endoglucanase (Cel8Y) from the hyperthermophilic Aquifex aeolicus VF5 (2000), Biochem. Biophys. Res. Commun., 279, 420-426.
[Hakamada 2002] Hakamada, Y.; Endo, K.; Takizawa, S.; Kobayashi, T.; Shirai, T.; Yamane, T.; Ito, S. Enzymatic properties, crystallization, and deduced amino acid sequence of an alkaline endoglucanase from Bacillus circulans (2002), Biochim. Biophys. Acta, 1570, 174-180.
[Ohara 2000] Ohara, H.; Noguchi, J.; Karita, S.; Kimura, T.; Sakka, K.; Ohmiya, K. Sequence of egV and properties of EgV, a Ruminococcus albus endoglucanase containing a dockerin domain (2000), Biosci. Biotechnol. Biochem., 64, 80-88.
[Murashima 2002] Murashima, K.; Nishimura, T.; Nakamura, Y.; Koga, J.; Moriya, T.; Sumida, N.; Yaguchi, T.; Kono, T. Purification and characterization of new endo-1,4-beta-D-glucanases from Rhizopus oryzae (2002), Enzyme Microb. Technol., 30, 319-326.
[Li 2003a] Li, D.C.; Lu, M.; Li, Y.L.; Lu, J. Purification and characterization of an endocellulase from the thermophilic fungus Chaetomium thermophilum CT2 (2003), Enzyme Microb. Technol., 33, 932-937.
[Ding 2001] Ding, S.J.; Ge, W.; Buswell, J.A. Endoglucanase I from the edible straw mushroom,Volvariella volvacea: purification, characterization, cloning and expression (2001), Eur. J. Biochem., 268, 5687-5695.
[Sugimura 2003] Sugimura, M.; Watanabe, H.; Lo, N.; Saito, H. Purification, characterization, cDNA cloning and nucleotide sequencing of a cellulase from the yellow-spotted longicorn beetle, Psacothea hilaris (2003), Eur. J. Biochem., 270, 3455-3460.
[Ye 2001] Ye, X.Y.; Ng, T.B.; Cheng, K.J. Purification and characterization of a cellulase from the ruminal fungus Orpinomyces joyonii cloned in Escherichia coli (2001), Int. J. Biochem. Cell Biol., 33, 87-94.
[Gaudin 2000] Gaudin, C.; Belaich, A.; Champ, S.; Belaich, J.P. CelE, a multidomain cellulase from Clostridium cellulolyticum: a key enzyme in the cellulosome? (2000), J. Bacteriol., 182, 1910-1915.
[Belaich 2002] Belaich, A.; Parsiegla, G.; Gal, L.; Villard, C.; Haser, R.; Belaich, J.P. Cel9M, a new family 9 cellulase of the Clostridium cellulolyticum cellulosome (2002), J. Bacteriol., 184, 1378-1384.
[Arai 2003] Arai, T.; Araki, R.; Tanaka, A.; Karita, S.; Kimura, T.; Sakka, K.; Ohmiya, K. Characterization of a cellulase containing a family 30 carbohydrate-binding module (CBM) derived from Clostridium thermocellum CelJ: importance of the CBM to cellulose hydrolysis (2003), J. Bacteriol., 185, 504-512.
[Mawadza 2000] Mawadza, C.; Hatti-Kaul, R.; Zvauya, R.; Mattiasson, B. Purification and characterization of cellulases produced by two Bacillus strains (2000), J. Biotechnol., 83, 177-187.
[Andre 2003] Andre, G.; Kanchanawong, P.; Palma, R.; Cho, H.; Deng, X.; Irwin, D.; Himmel, M.E.; Wilson, D.B.; Brady, J.W. Computational and experimental studies of the catalytic mechanism of Thermobifida fusca cellulase Cel6A (E2) (2003), Protein Eng., 16, 125-134.
[Li 2005] Li, Y.H.; Guo, R.; Yin, Q.Y.; Ding, M.; Zhang, S.L.; Xu, G.J.; Zhao, F.K. Purification and characterization of two endo-beta-1,4-glucanases from mollusca, Ampullaria crossean (2005), Acta Biochim. Biophys. Sin., 37, 702-708.
[Bukhtojarov 2004a] Bukhtojarov, F.E.; Ustinov, B.B.; Salanovich, T.N.; Antonov, A.I.; Gusakov, A.V.; Okunev, O.N.; Sinitsyn, A.P. Cellulase complex of the fungus Chrysosporium lucknowense: isolation and characterization of endoglucanases and cellobiohydrolases (2004), Biochemistry, 69, 542-551.
[Bukhtojarov 2004b] Bukhtojarov, F.E.; Ustinov, B.B.; Salanovich, T.N.; Antonov, A.I.; Gusakov, A.V.; Okunev, O.N.; Sinitsyn, A.P. Cellulase complex of the fungus Chrysosporium lucknowense: isolation and characterization of endoglucanases and cellobiohydrolases (2004), Biokhimiya, 69, 542-551.
[Rajoka 2004] Rajoka, M.I.; Ashraf, Y.; Khalid, A.M. Kinetic of improved production and carboxymethyl cellulose hydrolysis by an endo-glucanase from a derepressed mutant of Cellulomonas biazotea (2004), Biotechnol. Lett., 26, 1329-1333.
[Saha 2004] Saha, B.C. Production, purification and properties of endoglucanase from a newly isolated strain of Mucor circinelloides (2004), Proc. Biochem., 39, 1871-1876.
[Louime 2007] Louime, C.; Abazinge, M.; Johnson, E.; Latinwo, L.; Ikediobi, C.; Clark, A.M. Molecular cloning and biochemical characterization of a family-9 endoglucanase with an unusual structure from the gliding bacteria Cytophaga hutchinsonii (2007), Appl. Biochem. Biotechnol., 141, 127-138.
[Arai 2006] Arai, T.; Kosugi, A.; Chan, H.; Koukiekolo, R.; Yukawa, H.; Inui, M.; Doi, R.H. Properties of cellulosomal family 9 cellulases from Clostridium cellulovorans (2006), Appl. Microbiol. Biotechnol., 71, 654-660.
[Lee 2008] Lee, Y.J.; Kim, B.K.; Lee, B.H.; Jo, K.I.; Lee, N.K.; Chung, C.H.; Lee, Y.C.; Lee, J.W. Purification and characterization of cellulase produced by Bacillus amyoliquefaciens DL-3 utilizing rice hull (2008), Biores. Technol., 99, 378-386.
[Ogura 2006] Ogura, J.; Toyoda, A.; Kurosawa, T.; Chong, A.L.; Chohnan, S.; Masaki, T. Purification, characterization, and gene analysis of cellulase (Cel8A) from Lysobacter sp. IB-9374 (2006), Biosci. Biotechnol. Biochem., 70, 2420-2428.
[Mejia-Castillo 2008] Mejia-Castillo, T.; Hidalgo-Lara, M.E.; Brieba, L.G.; Ortega-Lopez, J. Purification, characterization and modular organization of a cellulose-binding protein, CBP105, a processive beta-1,4-endoglucanase from Cellulomonas flavigena (2008), Biotechnol. Lett., 30, 681-687.
[Wulff 2006] Wulff, N.A.; Carrer, H.; Pascholati, S.F. Expression and purification of cellulase Xf818 from Xylella fastidiosa in Escherichia coli (2006), Curr. Microbiol., 53, 198-203.
[Kitago 2007] Kitago, Y.; Karita, S.; Watanabe, N.; Kamiya, M.; Aizawa, T.; Sakka, K.; Tanaka, I. Crystal structure of Cel44A, a glycoside hydrolase family 44 endoglucanase from Clostridium thermocellum (2007), J. Biol. Chem., 282, 35703-35711.
[Jabbar 2008] Jabbar, A.; Rashid, M.H.; Javed, M.R.; Perveen, R.; Malana, M.A. Kinetics and thermodynamics of a novel endoglucanase (CMCase) from Gymnoascella citrina produced under solid-state condition (2008), J. Ind. Microbiol. Biotechnol., 35, 515-524.
[Yoon 2007] Yoon, J.J.; Cha, C.J.; Kim, Y.S.; Son, D.W.; Kim, Y.K. The brown-rot basidiomycete Fomitopsis palustris has the endo-glucanases capable of degrading microcrystalline cellulose (2007), J. Microbiol. Biotechnol., 17, 800-805.
[Wonganu 2008] Wonganu, B.; Pootanakit, K.; Boonyapakron, K.; Champreda, V.; Tanapongpipat, S.; Eurwilaichitr, L. Cloning, expression and characterization of a thermotolerant endoglucanase from Syncephalastrum racemosum (BCC18080) in Pichia pastoris (2008), Protein Expr. Purif., 58, 78-86.
[Javed 2008] Javed, M.R.; Rashid, M.H.; Nadeem, H.; Riaz, M.; Perveen, R. Catalytic and Thermodynamic Characterization of Endoglucanase (CMCase) from Aspergillus oryzae cmc-1 (2008), Appl. Biochem. Biotechnol., 157, 483-497.
[Lin 2009] Lin, L.; Meng, X.; Liu, P.; Hong, Y.; Wu, G.; Huang, X.; Li, C.; Dong, J.; Xiao, L.; Liu, Z. Improved catalytic efficiency of endo-beta-1,4-glucanase from Bacillus subtilis BME-15 by directed evolution (2009), Appl. Microbiol. Biotechnol., 82, 671-679.
[Kim 2008b] Kim, N.; Choo, Y.M.; Lee, K.S.; Hong, S.J.; Seol, K.Y.; Je, Y.H.; Sohn, H.D.; Jin, B.R. Molecular cloning and characterization of a glycosyl hydrolase family 9 cellulase distributed throughout the digestive tract of the cricket Teleogryllus emma (2008), Comp. Biochem. Physiol. B, 150, 368-376.
[Szijarto 2008] Szijarto, N.; Siika-Aho, M.; Tenkanen, M.; Alapuranen, M.; Vehmaanperae, J.; Reczey, K.; Viikari, L. Hydrolysis of amorphous and crystalline cellulose by heterologously produced cellulases of Melanocarpus albomyces (2008), J. Biotechnol., 136, 140-147.
[Allardyce 2008] Allardyce, B.J.; Linton, S.M. Purification and characterisation of endo-beta-1,4-glucanase and laminarinase enzymes from the gecarcinid land crab Gecarcoidea natalis and the aquatic crayfish Cherax destructor (2008), J. Exp. Biol., 211, 2275-2287.
[Saleem 2008] Saleem, M.; Akhtar, M.S.; Yasmin, R.; Zahid, M.; Malik, N.N.; Afzal, M.; Rajoka, M.I. Production, purification and characterization of beta-1,4-endoglucanase from a novel bacterial strain CTP-09 of a Bacillus sp (2008), Protein Pept. Lett., 15, 402-410.
[Luo 2010] Luo, H.; Yang, J.; Yang, P.; Li, J.; Huang, H.; Shi, P.; Bai, Y.; Wang, Y.; Fan, Y.; Yao, B. Gene cloning and expression of a new acidic family 7 endo-beta-1,3-1,4-glucanase from the acidophilic fungus Bispora sp. MEY-1 (2010), Appl. Microbiol. Biotechnol., 85, 1015-1023.
[Liang 2009] Liang, Y.; Yesuf, J.; Schmitt, S.; Bender, K.; Bozzola, J. Study of cellulases from a newly isolated thermophilic and cellulolytic Brevibacillus sp. strain JXL (2009), J. Ind. Microbiol. Biotechnol., 36, 961-970.
[Yang 2010] Yang, D.; Weng, H.; Wang, M.; Xu, W.; Li, Y.; Yang, H. Cloning and expression of a novel thermostable cellulase from newly isolated Bacillus subtilis strain I15 (2010), Mol. Biol. Rep., 37, 1923-1929.
[Deka 2011] Deka, D.; Bhargavi, P.; Sharma, A.; Goyal, D.; Jawed, M.; Goyal, A. Enhancement of cellulase activity from a new strain of Bacillus subtilis by medium optimization and analysis with various cellulosic substrates (2011), Enzyme Res., 2011, 151656.
[Girfoglio 2012] Girfoglio, M.; Rossi, M.; Cannio, R. Cellulose degradation by Sulfolobus solfataricus requires a cell-anchored endo-beta-1-4-glucanase (2012), J. Bacteriol., 194, 5091-5100.
[Tsuji 2012] Tsuji, A.; Sato, S.; Kondo, A.; Tominaga, K.; Yuasa, K. Purification and characterization of cellulase from North Pacific krill (Euphausia pacifica). Analysis of cleavage specificity of the enzyme (2012), Comp. Biochem. Physiol. B, 163, 324-333.
[Chahed 2014] Chahed, H.; Ezzine, A.; Mlouka, A.B.; Hardouin, J.; Jouenne, T.; Marzouki, M.N. Biochemical characterization, molecular cloning, and structural modeling of an interesting beta-1,4-glucanase from Sclerotinia sclerotiorum (2014), Mol. Biotechnol., 56, 340-350.
[Saul 1990] Saul, D.J.; Williams, L.C.; Grayling, R.A.; Chamley, L.W.; Love, D.R.; Bergquist, P.L. celB, a gene coding for a bifunctional cellulase from the extreme thermophile "Caldocellum saccharolyticum" (1990), Appl. Environ. Microbiol., 56, 3117-3124.
[Rawat 2015] Rawat, R.; Kumar, S.; Chadha, B.S.; Kumar, D.; Oberoi, H.S. An acidothermophilic functionally active novel GH12 family endoglucanase from Aspergillus niger HO: purification, characterization and molecular interaction studies (2015), Antonie Van Leeuwenhoek, 107, 103-117.
[Boyce 2015] Boyce, A.; Walsh, G. Characterisation of a novel thermostable endoglucanase from Alicyclobacillus vulcanalis of potential application in bioethanol production (2015), Appl. Microbiol. Biotechnol., 99, 7515-7525.
[Olajuyigbe 2016] Olajuyigbe, F.; Nlekerem, C.; Ogunyewo, O. Production and characterization of highly thermostable beta-glucosidase during the biodegradation of methyl cellulose by Fusarium oxysporum (2016), Biochem. Res. Int., 2016, 3978124.
[Jain 2015a] Jain, K.K.; Bhanja Dey, T.; Kumar, S.; Kuhad, R.C. Production of thermostable hydrolases (cellulases and xylanase) from Thermoascus aurantiacus RCKK: a potential fungus (2015), Bioprocess Biosyst. Eng., 38, 787-796.
[Zhou 2016] Zhou, Y.; Wang, X.; Wei, W.; Xu, J.; Wang, W.; Xie, Z.; Zhang, Z.; Jiang, H.; Wang, Q.; Wei, C. A novel efficient beta-glucanase from a paddy soil microbial metagenome with versatile activities (2016), Biotechnol. Biofuels, 9, 36.
[Wang 2015] Wang, M.; Lai, G.L.; Nie, Y.; Geng, S.; Liu, L.; Zhu, B.; Shi, Z.; Wu, X.L. Synergistic function of four novel thermostable glycoside hydrolases from a long-term enriched thermophilic methanogenic digester (2015), Front. Microbiol., 6, 509.
[Shrestha 2015] Shrestha, P.; Ibanez, A.B.; Bauer, S.; Glassman, S.I.; Szaro, T.M.; Bruns, T.D.; Taylor, J,W. Fungi isolated from Miscanthus and sugarcane: biomass conversion, fungal enzymes, and hydrolysis of plant cell wall polymers (2015), Biotechnol. Biofuels, 8, 38.
[Hayashida 1980] Hayashida, S.; Yoshioka, H. Production and purification of thermostable cellulases from Humicola insolens YH-8 (1980), Agric. Biol. Chem., 44, 1721-1728 .
[Meleiro 2017] Meleiro, L.; Carli, S.; Fonseca-Maldonado, R.; da Silva Torricillas, M.; Zimbardi, A.; Ward, R.; Jorge, J.; Furriel, R. Overexpression of a cellobiose-glucose-halotolerant endoglucanase from Scytalidium thermophilum (2017), Appl. Biochem. Biotechnol., 185, 316-333.
[Huang 2005b] Huang, Y.; Krauss, G.; Cottaz, S.; Driguez, H.; Lipps, G. A highly acid-stable and thermostable endo-beta-glucanase from the thermoacidophilic archaeon Sulfolobus solfataricus (2005), Biochem. J., 15, 581-588 .
[Shepherd 1981] Shepherd, M.G.; Tong, C.C.; Cole, A.L. Substrate specificity and mode of action of the cellulases from the thermophilic fungus Thermoascus aurantiacus (1981), Biochem. J., 193, 67-74 .
[Li 2003b] Li, D.; Lu, M.; Li, Y.; Lu, J. Purification and characterization of an endocellulase from the thermophilic fungus Chaetomium thermophilum CT2 (2003), Enzyme Microb. Technol., 33, 932-937 .
[Zeng 2018] Zeng, X.; Xue, D. Increasing of activity and thermostability of cold active butanol-tolerant endoglucanase from a marine Rhodococcus sp. under high concentrations of butanol condition (2018), 3 Biotech, 8, 265 .
[Cecchini 2018] Cecchini, D.A.; Pepe, O.; Pennacchio, A.; Fagnano, M.; Faraco, V. Directed evolution of the bacterial endo-beta-1,4-glucanase from Streptomyces sp. G12 towards improved catalysts for lignocellulose conversion (2018), AMB Express, 8, 74 .
[Cha 2018] Cha, J.H.; Yoon, J.J.; Cha, C.J. Functional characterization of a thermostable endoglucanase belonging to glycoside hydrolase family 45 from Fomitopsis palustris (2018), Appl. Microbiol. Biotechnol., 102, 6515-6523 .
[Suleiman 2019] Suleiman, M.; Schroeder, C.; Klippel, B.; Schaefers, C.; Krueger, A.; Antranikian, G. Extremely thermoactive archaeal endoglucanase from a shallow marine hydrothermal vent from Vulcano Island (2019), Appl. Microbiol. Biotechnol., 103, 1267-1274 .
[Nath 2019] Nath, P.; Dhillon, A.; Kumar, K.; Sharma, K.; Jamaldheen, S.B.; Moholkar, V.S.; Goyal, A. Development of bi-functional chimeric enzyme (CtGH1-L1-CtGH5-F194A) from endoglucanase (CtGH5) mutant F194A and ?-1,4-glucosidase (CtGH1) from Clostridium thermocellum with enhanced activity and structural integrity (2019), Biores. Technol., 282, 494-501 .
[Berto 2019] Berto, G.L.; Velasco, J.; Tasso Cabos Ribeiro, C.; Zanphorlin, L.M.; Noronha Domingues, M.; Tyago Murakami, M.; Polikarpov, I.; de Oliveira, L.C.; Ferraz, A.; Segato, F. Functional characterization and comparative analysis of two heterologous endoglucanases from diverging subfamilies of glycosyl hydrolase family 45 (2019), Enzyme Microb. Technol., 120, 23-35 .
[Chen 2018b] Chen, C.C.; Gao, G.J.; Kao, A.L.; Tsai, Z.C. Bi-functional fusion enzyme (EG-M-Xyn)EG-M-Xyn displaying endoglucanase and xylanase activities and its utility in improving lignocellulose degradation (2018), Int. J. Biol. Macromol., 111, 722-729 .
[Hua 2018] Hua, C.; Li, W.; Han, W.; Wang, Q.; Bi, P.; Han, C.; Zhu, L. Characterization of a novel thermostable GH7 endoglucanase from Chaetomium thermophilum capable of xylan hydrolysis (2018), Int. J. Biol. Macromol., 117, 342-349 .
[Zhao 2018] Zhao, J.; Guo, C.; Zhang, L.; Tian, C. Biochemical and functional characterization of a novel thermoacidophilic, heat and halo-ionic liquids tolerant endo-beta-1,4-glucanase from saline-alkaline lake soil microbial metagenomic DNA (2018), Int. J. Biol. Macromol., 118, 1035-1044 .
[Jensen 2018] Jensen, M.S.; Fredriksen, L.; MacKenzie, A.K.; Pope, P.B.; Leiros, I.; Chylenski, P.; Williamson, A.K.; Christopeit, T.; Ostby, H.; Vaaje-Kolstad, G.; Eijsink, V.G.H. Discovery and characterization of a thermostable two-domain GH6 endoglucanase from a compost metagenome (2018), PLoS ONE, 13, e0197862 .
[Mohammad 2019] Mohammad, S.F.; Feng, Y.; Yang, G. Optimization of cell culture and cell disruption processes to enhance the production of thermophilic cellulase FnCel5A in E.coli using response surface methodology (2019), PLoS ONE, 14, e0210595 .